SynGO synapse annotation of Wdr7
Organism: Rattus norvegicus
Type: Gene Ontology causal activity model
Rationale: Fig 2B shows that rabconnectin-3 (in this paper identified as the same protein as WDR7), is selectively present in the synaptic vesicle fraction. Fig 2Bb shows that it is mainly present on synaptic vesicle fractions, fractions with more synaptic plasma membrane contain little rabconnectin-3. These findings are corroborated by immuno-electron microscopy, showing selective reactivity on synaptic vesicles. Similar data have been reported in the support reference.. Experimental description: Legends: "The homogenate of rat cerebra was subjected to subcellular fractionation." and "Immunoelectron microscopy of primary cultured rat hippocampal neurones."
Gene products: Wdr7

Annotated activities:
1. activity of Wdr7 [cell fractionation, cell-based assay, electron microscopy, immunodetection assay: PMID 12786944]
   occurs in: synaptic vesicle [PMID 12786944]